Pathway figure: The purine biosynthetic pathway
Paper: Francisella Tularensis Metabolism and its Relation to Virulence. Karin Lederballe Meibom, et al. Front Microbiol. 2010;1:140. PMC3109416, F2
Text mining of the figure suggests these Homo sapiens genes: ATIC, NT5C2, PFAS, PURB, PURA, MFAP1

Caption: The purine biosynthetic pathway. Genes that have been identified in genetic screens (in vivo or in vitro) are underlined. Genes that have not been hit in any screen are in blue.
